One subsystem of iCHOv1, a genome-scale metabolic model of Cricetulus griseus: 32 reactions and 36 genes.

1. Acetyl-CoA hydrolase, EC 3.1.2.1
   Acetyl-CoA + H2O -> Acetate + CoA + H+  (cytosol)
   Genes: Acot12

2. Acetone monooxygenase
   Acetone + H+ + NADPH + O2 -> Acetol cytosol + H2O + NADP+  (cytosol)
   Genes: LOC100765891

3. Acetol monooxygenase
   Acetol cytosol + H+ + NADPH + O2 -> 2 H2O + Methylglyoxal + NADP+  (cytosol)
   Genes: LOC100765891

4. Aldose reductase (methylglyoxal), EC 1.1.1.-
   H+ + Methylglyoxal + NADPH -> Acetol cytosol + NADP+  (cytosol)
   Genes: LOC100751755 or Akr1b1 or Akr1a1

5. Aldose reductase (acetol)
   Acetol cytosol + H+ + NADPH -> (S)-Propane-1,2-diol + NADP+  (cytosol)
   Genes: LOC100751755 or Akr1b1 or Akr1a1

6. Lacaldehyde reductase (S-propane-1,2-diol forming), EC 1.1.1.77
   (S)-Propane-1,2-diol + NAD+ -> H+ + L-Lactaldehyde + NADH  (cytosol)
   Genes: LOC100767633 or LOC100756617 or LOC100760081 or LOC100767061 or Adh7 or Adh5 or Adhfe1 or LOC100773005

7. Alcohol dehydrogenase (L-lactaldehyde), EC 1.1.1.6, 1.1.1.21, 1.1.1.78
   L-Lactaldehyde + NAD+ -> H+ + Methylglyoxal + NADH  (cytosol)
   Genes: LOC100767633 or LOC100756617 or LOC100760081 or LOC100767061 or Adh7 or Adh5 or Adhfe1 or LOC100773005

8. Lactoylglutathione lyase, EC 4.4.1.5
   Reduced glutathione + Methylglyoxal -> (R)-S-Lactoylglutathione  (cytosol)
   Genes: Glo1

9. Hydroxyacylglutathione hydrolase, EC 3.1.2.6
   H2O + (R)-S-Lactoylglutathione -> Reduced glutathione + H+ + D-Lactate  (cytosol)
   Genes: Hagh or Haghl

10. D-Lactaldehyde NAD+ oxidoreductase (glutathione-formylating)
   Reduced glutathione + D-Lactaldehyde + NAD+ <-> H+ + (R)-S-Lactoylglutathione + NADH  (cytosol)
   Genes: Adh5

11. D-lactate dehydrogenase, EC 1.1.1.28
   D-Lactate + NAD+ <-> H+ + NADH + Pyruvate  (cytosol)
   Genes: Ldhd

12. D-lactaldehyde dehydrogenase
   D-Lactaldehyde + NADP+ <-> H+ + Methylglyoxal + NADPH  (cytosol)
   Genes: Grhpr

13. D-Lactaldehyde:NAD+ 1-oxidoreductase, EC 1.1.1.79, 1.1.1.78
   H+ + Methylglyoxal + NADH -> D-Lactaldehyde + NAD+  (cytosol)
   Genes: Akr1b1

14. Alcohol dehydrogenase (D-lactaldehyde)
   D-Lactaldehyde + NAD+ -> H+ + Methylglyoxal + NADH  (cytosol)
   Genes: LOC100767633 or LOC100756617 or LOC100760081 or LOC100767061 or Adh7 or Adh5 or Adhfe1 or LOC100773005

15. Lactaldehyde dehydrogenase, EC 1.2.1.3, 1.2.1.23
   H2O + D-Lactaldehyde + NAD+ -> 2 H+ + D-Lactate + NADH  (cytosol)
   Genes: LOC100756470 or Aldh1a3 or LOC100755596 or LOC100757658 or LOC100757371 or Aldh7a1 or Aldh9a1 or Aldh3b2 or Aldh1a2

16. Lacaldehyde reductase (R-propane-1,2-diol forming), EC 1.1.1.77
   H+ + D-Lactaldehyde + NADH -> (R)-Propane-1,2-diol + NAD+  (cytosol)
   Genes: Akr1b1

17. Alcohol dehydrogenase (D-1,2-propanediol), EC 1.1.1.77
   (R)-Propane-1,2-diol + NAD+ -> H+ + D-Lactaldehyde + NADH  (cytosol)
   Genes: LOC100767633 or LOC100756617 or LOC100760081 or LOC100767061 or Adh7 or Adh5 or Adhfe1 or LOC100773005

18. Propane-1,2-diol:NADP+ 1-oxidoreductase, EC 1.1.1
   H+ + D-Lactaldehyde + NADPH -> (R)-Propane-1,2-diol + NADP+  (cytosol)
   Genes: Akr1a1 or LOC100757262 or Akr1b8 or Akr1b1

19. Lactaldehyde dehydrogenase, EC 1.2.1.22
   H2O + L-Lactaldehyde + NAD+ -> 2 H+ + L-Lactate + NADH  (cytosol)
   Genes: LOC100756470 or Aldh1a3 or LOC100755596 or LOC100757658 or LOC100757371 or Aldh7a1 or Aldh9a1 or Aldh3b2 or Aldh1a2

20. Hydroxyacylglutathione hydrolase  mitochondrial, EC 3.1.2.6
   H2O + (R)-S-Lactoylglutathione -> Reduced glutathione + H+ + D-Lactate  (mitochondria)
   Genes: Hagh

21. Lactaldehyde dehydrogenase, mitochondrial, EC 1.2.1.3, 1.2.1.23
   H2O + D-Lactaldehyde + NAD+ -> 2 H+ + D-Lactate + NADH  (mitochondria)
   Genes: Aldh1b1 or Aldh2

22. Lactaldehyde dehydrogenase, mitochondrial, EC 1.2.1.22
   H2O + L-Lactaldehyde + NAD+ -> 2 H+ + L-Lactate + NADH  (mitochondria)
   Genes: Aldh1b1 or Aldh2

23. L-lactate dehydrogenase, mitochondria, EC 1.1.1.27
   L-Lactate + NAD+ <-> H+ + NADH + Pyruvate  (mitochondria)
   Genes: Ldha

24. Pyruvate carboxylase, EC 6.4.1.1
   ATP + Bicarbonate + Pyruvate -> ADP + H+ + Oxaloacetate + Phosphate  (mitochondria)
   Genes: Pc

25. Malic enzyme  NAD   mitochondrial, EC 1.1.1.38, 1.1.1.39
   L-Malate + NAD+ -> CO2 + NADH + Pyruvate  (mitochondria)
   Genes: Me2

26. Malic enzyme (NADP), EC 1.1.1.40
   L-Malate + NADP+ -> CO2 + NADPH + Pyruvate  (cytosol)
   Genes: Me1

27. Malic enzyme  NADP   mitochondrial, EC 1.1.1.40
   L-Malate + NADP+ -> CO2 + NADPH + Pyruvate  (mitochondria)
   Genes: Me3 or Me2

28. Methylglyoxal synthase, EC 4.2.3.3
   Dihydroxyacetone phosphate -> Methylglyoxal + Phosphate  (cytosol)
   Genes: none (spontaneous)

29. Methyglyoxylate synthase 2 (from g3p)
   Glyceraldehyde 3-phosphate -> Methylglyoxal + Phosphate  (cytosol)
   Genes: none (spontaneous)

30. Oxaloacetate decarboxylase, EC 4.1.1.3, 1.1.1.38, 1.1.1.40
   H+ + Oxaloacetate -> CO2 + Pyruvate  (cytosol)

31. Acetyl CoA hydrolase  mitochondrial  irreversible, EC 3.1.2.1
   Acetyl-CoA + H2O -> Acetate + CoA + H+  (mitochondria)

32. Transport reaction
   DUMP [mitochondria] -> DUMP [cytosol]

Subsystem: PYRUVATE METABOLISM